Organism: Pseudomonas aeruginosa PAO1
Location: Cytoplasmic
General function: regulation of transcription, DNA-templated
Specific function: sequence-specific DNA binding transcription factor activity

Gene Ontology
Function: sequence-specific DNA binding transcription factor activity
Process: regulation of transcription, DNA-templated

Protein: probable transcriptional regulator (PA0477)